MNXR191438: nicotine dehydrogenase

Reaction: (S)-6-hydroxynicotine (MNXM1791) + a reduced two electron carrier (MNXM36) = (S)-nicotine (MNXM727560) + Acceptor (MNXM8975) + H2O (WATER)
Not balanced or not checked.
EC numbers: 1.5.99.4 (nicotine 6-hydroxylase)

The same reaction in each source database:
- ModelSEED rxn20276 (nicotine dehydrogenase; D-nicotine oxidase; L-nicotine oxidase; NICOTINE-DEHYDROGENASE-RXN.c; nicotine oxidase; nicotine:(acceptor) 6-oxidoreductase (hydroxylating); nicotine:acceptor 6-oxidoreductase (hydroxylating)): H2O + Nicotine + Acceptor = (S)-6-Hydroxynicotine + Donor-H2
